CELSR2 (Homo sapiens): relations recorded in Comparative Toxicogenomics Database
Pathway Commons computed the links between genes from records about chemicals. Many just mean that two genes share a chemical or a treatment in the cited papers.

CELSR2 has its expression controlled by NOG [PMID 27188386]; TGFB1 [PMID 30165855].
CELSR2 has its state changed by CSNK1A1.
CELSR2 is affected by 17beta-estradiol [PMID 19619570, 21185374, 30165855, 31614463, 32234386, 32387340]; 2,3,7,8-tetrachlorodibenzodioxine [PMID 19619570, 22298810]; Aflatoxin B2 alpha [PMID 30157460]; Benzo[k]fluoranthene [PMID 21635667]; Bisphenol B [PMID 32387340]; Enterolactone [PMID 19167446]; FR900359 [PMID 37730182]; Indeno[1,2,3-cd]pyrene [PMID 21635667, 32251684]; N(alpha)-methyl-L-tryptophan [PMID 31054353]; N-(2-aminoethyl)-5-chloroisoquinoline-8-sulfonamide [PMID 15520213]; Resveratrol [PMID 19167446]; acrylamide [PMID 32763439]; all-trans-retinoic acid [PMID 33167477]; benzo[a]pyrene [PMID 27901495, 32234424]; bisphenol A [PMID 28505145, 31601247, 32387340]; butanal [PMID 26079696]; calcitriol [PMID 26485663]; carbamazepine [PMID 25979313]; cobalt dichloride [PMID 19376846]; coumestrol [PMID 19167446]; cyclosporin A [PMID 20106945, 25562108, 27989131]; dicrotophos [PMID 28302478]; dorsomorphin [PMID 27188386]; ethyl methanesulfonate [PMID 23649840]; formaldehyde [PMID 23649840].
CELSR2 is affected by genistein [PMID 20884965]; methyl methanesulfonate [PMID 23649840]; methylmercury chloride [PMID 28001369]; mono(2-ethylhexyl) phthalate; phenylmercury acetate [PMID 26272509, 27188386]; picene [PMID 32251684]; pyrvinium [PMID 21170416]; silicon dioxide [PMID 25895662]; temozolomide [PMID 31758290]; tert-butyl hydroperoxide [PMID 15336504]; testosterone [PMID 33359661]; tetraphene [PMID 21635667]; valproic acid [PMID 17963808, 23179753, 24935251, 25979313, 29154799, 29427782].